Type: protein
Organism: Homo sapiens

Curated causal relations that act on it:
NFE2L2 (Nuclear factor erythroid 2-related factor 2) increases the expression of [this protein] by transcriptional regulation.
  Evidence (PMID 39534872; Homo sapiens): NFE2L2 is stabilized and translocates to the nucleus, where it dimerizes with sMAF proteins. This complex binds to AREs to mediate the transcription of genes involved in iron metabolism, GSH metabolism, and ROS detoxification.Two critical enzymes in this pathway, ATP binding cassette subfamily B member 6 ([this protein]) and ferrochelatase (FECH), are regulated by the transcription factor NFE2L2 and play significant roles in inhibiting ferroptosis when upregulated.

Regulated entity: ABCB6
Identifier: Q9NP58
Protein name: ATP-binding cassette sub-family B member 6